tetrachloroplatinate
Mus musculus, Comparative Toxicogenomics Database, MeSH C036919

Interactions in context:
- [tetrachloroplatinate co-treated with Ionomycin co-treated with Tetradecanoylphorbol Acetate] results in decreased expression of IFNG protein (PMID 15588918)
- [tetrachloroplatinate co-treated with Ionomycin co-treated with Tetradecanoylphorbol Acetate] results in decreased expression of IL2 protein (PMID 15588918)
